Pathway figure: miRNA and NFKB Signaling PathwayRelationship between miRNAs and the NFKB signaling pathway
Paper: Nuclear Factor κB Signaling and Its Related Non-coding RNAs in Cancer Therapy. Xiaomin Liu, et al. Mol Ther Nucleic Acids. 2020 Mar 6;19:208-217. PMC6920321, F3

Caption: miRNA and NF-κB Signaling PathwayRelationship between miRNAs and the NF-κB signaling pathway.
